RHEA:20876: (R)-benzylsuccinyl-CoA dehydrogenase

Enzyme classification: EC 1.3.8.3, (R)-benzylsuccinyl-CoA dehydrogenase
Equation: (R)-2-benzylsuccinyl-CoA + oxidized [electron-transfer flavoprotein] + H(+) = (E)-2-benzylidenesuccinyl-CoA + reduced [electron-transfer flavoprotein]
Participants:
- (R)-2-benzylsuccinyl-CoA [(R)-2-benzylsuccinyl-CoA(5−)]: CHEBI:57253; formula C32H41N7O19P3S, charge -5; SMILES CC(C)(COP(=O)([O-])OP(=O)([O-])OC[C@H]1O[C@@H](n2cnc3c(N)ncnc32)[C@H](O)[C@@H]1OP(=O)([O-])[O-])[C@@H](O)C(=O)NCCC(=O)NCCSC(=O)[C@@H](CC(=O)[O-])Cc1ccccc1
- oxidized [electron-transfer flavoprotein]: GENERIC:10685; reactive part FAD (CHEBI:57692)
- H(+) [hydron]: CHEBI:15378; formula H, charge 1; SMILES [H+]
- (E)-2-benzylidenesuccinyl-CoA [(E)-2-benzylidenesuccinyl-CoA(5−)]: CHEBI:58519; formula C32H39N7O19P3S, charge -5; SMILES CC(C)(COP(=O)([O-])OP(=O)([O-])OC[C@H]1O[C@@H](n2cnc3c(N)ncnc32)[C@H](O)[C@@H]1OP(=O)([O-])[O-])[C@@H](O)C(=O)NCCC(=O)NCCSC(=O)/C(=C/c1ccccc1)CC(=O)[O-]
- reduced [electron-transfer flavoprotein]: GENERIC:10686; reactive part FADH2 (CHEBI:58307)
Reaction SMILES (left to right): CC(C)(COP(=O)([O-])OP(=O)([O-])OC[C@H]1O[C@@H](N2C=NC3=C2N=CN=C3N)[C@H](O)[C@@H]1OP(=O)([O-])[O-])[C@@H](O)C(=O)NCCC(=O)NCCSC(=O)[C@@H](CC(=O)[O-])CC1=CC=CC=C1.CC1=CC2=C(C=C1C)N(C[C@H](O)[C@H](O)[C@H](O)COP(=O)([O-])OP(=O)([O-])OC[C@H]1O[C@@H](N3C=NC4=C3N=CN=C4N)[C@H](O)[C@@H]1O)C1=NC(=O)[N-]C(=O)C1=N2.[H+]>>CC(C)(COP(=O)([O-])OP(=O)([O-])OC[C@H]1O[C@@H](N2C=NC3=C2N=CN=C3N)[C@H](O)[C@@H]1OP(=O)([O-])[O-])[C@@H](O)C(=O)NCCC(=O)NCCSC(=O)/C(=C/C1=CC=CC=C1)CC(=O)[O-].CC1=CC2=C(C=C1C)N(C[C@H](O)[C@H](O)[C@H](O)COP(=O)([O-])OP(=O)([O-])OC[C@H]1O[C@@H](N3C=NC4=C3N=CN=C4N)[C@H](O)[C@@H]1O)C1=C(N2)C(=O)NC(=O)N1
Status: approved, chemically balanced.
Gene Ontology function: GO:0033734 (R)-benzylsuccinyl-CoA dehydrogenase activity
Cross-references: MetaCyc RXN-865

Enzymes curated in Swiss-Prot (1 proteins, 1 organisms):
- Thauera aromatica: bbsG, (R)-benzylsuccinyl-CoA dehydrogenase (Q9KJE8; experimental; PMID:12420174)

Literature: PMID:10589736, PMID:12420174
